Data on one enzyme class from the literature (BRENDA) (part 1 of 2)
Reaction: S-methyl-L-methionine + L-selenocysteine = L-methionine + Se-methyl-L-selenocysteine
Natural substrates and products in Astragalus bisulcatus: L-selenocysteine + S-adenosyl-L-methionine -> Se-methyl-L-selenocysteine + S-adenosyl-L-homocysteine (the enzyme is suitable for specific detoxification of selenocysteine and preventing selenium from intrusion into downstream sulfur pathways. Plays a crucial role in conferring selenium tolerance) [Neuhierl 1996]; S-methyl-L-methionine + L-selenocysteine -> L-methionine + Se-methyl-L-selenocysteine [Neuhierl 1996, LeDuc 2006]; S-methyl-L-methionine + L-selenocysteine -> L-methionine + Se-methyl-L-selenocysteine (S-methylmethionine is the physiological methyl group donor. The enzyme is involved in detoxification of selenium in selenium-accumulating plants) [Neuhierl 1999]; the plant produces methylselenocysteine from selenocysteine [Brummell 2011]
Substrates and products in Astragalus bisulcatus: DL-selenocysteine + S-adenosyl-L-methionine -> Se-methyl-selenocysteine + S-adenosyl-L-homocysteine (the stereochemical orientation of the alpha-amino group is not crucial. With DL-selenocysteine or DL-selenohomocysteine as substrates, the Km decreases. This leads to the overproportional increase of specific activity with DL-selenocysteine) [Neuhierl 1996]; methylation of L-cysteine can not be detected unless the concentration is raised to 10 mM. Under this condition, the reaction velocity is approximately 1% compared with methylation of L-selenocysteine. No activity with selenocysteamine and DL-homocysteine [Neuhierl 1996]; S-adenosyl-L-methionine + DL-homocysteine -> ? (less than 1% relative activity with 10 mM DL-homocysteine compared to activity with 1 mM DL-selenocysteine set at 100%) [Neuhierl 1996]; S-adenosyl-L-methionine + DL-selenocysteine -> ? (475% relative activity with 1 mM DL-selenocysteine compared to 1 mM L-selenocysteine activity set at 100%) [Neuhierl 1996]; S-adenosyl-L-methionine + DL-selenohomocysteine -> ? (25% relative activity with 1 mM DL-selenohomocysteine compared to activity with 1 mM DL-selenocysteine set at 100%) [Neuhierl 1996]; S-adenosyl-L-methionine + L-cysteine -> S-methyl-L-cysteine + S-adenosyl-L-homocysteine (1% relative activity with 10 mM L-cysteine compared to 1 mM L-selenocysteine activity set at 100%) [Neuhierl 1996]; S-adenosyl-L-methionine + L-selenocysteine -> Se-methyl-L-selenocysteine + S-adenosyl-L-homocysteine [Neuhierl 1996]; S-adenosyl-L-methionine + selenocysteamine -> ? (less than 1% relative activity with 1 mM selenocysteamine compared to 1 mM L-selenocysteine activity set at 100%) [Neuhierl 1996]; no activity with trimethylsulfonium and glycine betaine as methyl donor [Neuhierl 1999]; S-adenosyl-L-methionine + L-selenocysteine -> S-adenosyl-L-homocysteine + Se-methyl-L-selenocysteine [Neuhierl 1999, Sors 2009]; S-adenosyl-L-methionine + L-selenocysteine -> S-adenosyl-L-homocysteine + Se-methyl-L-selenocysteine (S-adenosyl-L-methionine at intracellular concentrations cannot serve as an effective substrate for the enzyme) [Neuhierl 1999]; S-methyl-L-methionine + DL-selenohomocysteine -> ? [Neuhierl 1999]; S-methyl-L-methionine + L-selenocysteine -> L-methionine + Se-methyl-L-selenocysteine [Neuhierl 1999]; S-methyl-L-methionine + L-selenocysteine -> L-methionine + Se-methyl-L-selenocysteine (activity with S-methyl-L-methionine is higher than with S-adenosyl-L-methionine) [Neuhierl 1999]
Substrates and products in Astragalus bisulcatus: S-adenosyl-L-methionine + L-homocysteine -> S-adenosyl-L-homocysteine + L-methionine (no activity with wild-type enzyme. A184T mutant enzyme gains the ability to methylate L-homocysteine) [Sors 2009]
Inhibitors (-) in Astragalus bisulcatus: L-selenocysteine (above 1 mM) [Neuhierl 1996]
KM in Astragalus bisulcatus: 0.015 mM for S-adenosyl-L-methionine (pH 6.0, 30°C) [Neuhierl 1996]; 0.3 mM for DL-selenocysteine (pH 6.0, 30°C) [Neuhierl 1996]; 0.7 mM for L-selenocysteine (pH 6.0, 30°C) [Neuhierl 1996]; 0.35 mM for DL-selenohomocysteine (pH 6, 30°C, cosubstrate: S-adenosyl-L-methionine) [Neuhierl 1999]; 0.35 mM for DL-selenohomocysteine (app. Km-value with [methyl-14C]S-adenosyl-L-methionine, pH 6.0, 30°C) [Neuhierl 1999]; 0.7 mM for L-selenocysteine (pH 6, 30°C, cosubstrate: S-adenosyl-L-methionine) [Neuhierl 1999]; 0.7 mM for L-selenocysteine (app. Km-value with [methyl-14C]S-adenosyl-L-methionine, pH 6.0, 30°C) [Neuhierl 1999]; 0.37 mM for L-selenocysteine (wild-type enzyme) [Sors 2009]; 0.46 mM for L-selenocysteine (mutant enzyme A184T) [Sors 2009]; 0.74 mM for L-homocysteine (mutant enzyme A184T, wild-type enzyme is not active with L-homocysteine) [Sors 2009]
kcat in Astragalus bisulcatus: 0.0062 s-1 for L-selenocysteine (pH 6, 30°C, cosubstrate: S-adenosyl-L-methionine) [Neuhierl 1999]; 0.0062 s-1 for L-selenocysteine (with [methyl-14C]S-adenosyl-L-methionine, pH 6.0, 30°C) [Neuhierl 1999]; 0.0074 s-1 for DL-selenohomocysteine (pH 6, 30°C, cosubstrate: S-adenosyl-L-methionine) [Neuhierl 1999]; 0.0074 s-1 for DL-selenohomocysteine (with [methyl-14C]S-adenosyl-L-methionine, pH 6.0, 30°C) [Neuhierl 1999]
kcat/KM in Astragalus bisulcatus: 0.0089 mM-1 s-1 for L-selenocysteine (with [methyl-14C]S-adenosyl-L-methionine, pH 6.0, 30°C) [Neuhierl 1999]; 0.021 mM-1 s-1 for DL-selenohomocysteine (with [methyl-14C]S-adenosyl-L-methionine, pH 6.0, 30°C) [Neuhierl 1999]
Specific activity in Astragalus bisulcatus: 0.00971 µmol/min/mg [Neuhierl 1996]; with L-S-methylmethionine, maximal conversion is 100%, pH 6.0, 30°C [Neuhierl 1999]; 0.016 µmol/min/mg (with [methyl-14C]S-adenosyl-L-methionine, maximal conversion is 10%, pH 6.0, 30°C) [Neuhierl 1999]; 0.68 µmol/min/mg (with S-adenosyl-L-methionine, maximal conversion is 20-25%, pH 6.0, 30°C) [Neuhierl 1999]; 1.5 µmol/min/mg (with DL-S-methylmethionine, maximal conversion is 50%, pH 6.0, 30°C) [Neuhierl 1999]
Function in Astragalus bisulcatus: metabolism (enzyme plays a crucial role in the detoxification of selenium in Astragalus bisulcatus) [Neuhierl 1996]; metabolism (detoxification of selenium-containing compounds) [Neuhierl 1999]; physiological function (compared to wild type, ATP sulfurylase and selenocysteine methyltransferase, expressing plants also accumulate increased concentrations of selenium when treated with selenite. Selenocysteine methyltransferase, is able to carry out Se phytoremediation more efficiently when the plants are supplied with selenium in the form of selenate) [LeDuc 2006]
Localisation in Astragalus bisulcatus: chloroplast [Neuhierl 1999]; chloroplast (predominantly localized within) [Sors 2009]
Source tissue in Astragalus bisulcatus: cell culture (cell cultures contain the maximal level of selenocysteine methyltransferase under conditions of exponential growth. Stationary phase cells possess a much lower amount) [Neuhierl 1999]; cotyledon (of 4-8-week-old seedlings) [Neuhierl 1999]; cotyledon (immunoblotting analysis) [Neuhierl 1999]; hypocotyl (of 4-8-week-old seedlings) [Neuhierl 1999]; hypocotyl (immunoblotting analysis) [Neuhierl 1999]; leaf (primary of 4-8-week-old seedlings) [Neuhierl 1999]; primary leaf (immunoblotting analysis) [Neuhierl 1999]; root (of 4-8-week-old seedlings) [Neuhierl 1999]; root (immunoblotting analysis) [Neuhierl 1999]; seedling [Neuhierl 1999]; leaf [Sors 2009]
Variants in Astragalus bisulcatus: A184T (mutant enzyme gains the ability to methylate L-homocysteine) [Sors 2009]; the but lacks the selenocysteine methyltransferase activity in vitro, explaining why little or no detectable levels of Se-methylselenocysteine accumulation are observed in the non-accumulator plant. Sequence analysis reveals that the selenocysteine methyltransferase from all plant that accumulate selenium contain a glycine residue at position 24, whereas the plants that do not accumulate selenium possess an alanine residue. A phenylalanine residue at position 148 in the accumulator selenocysteine methyltransferases is replaced by a tyrosine residue in non-accumulators. Thr334 is common among the Se accumulator species is lacking in the non-accumulator selenocysteine methyltransferase sequences and it appears as a complete deletion of the Thr334 codon of the DNA sequence [Sors 2009]; transgenic expression in Nicotiana tabacum. When plants are watered with 200 microM selenate, overexpression of a selenocysteine methyltransferase transgene causes a 2- to 4fold increase in Se accumulation resulting in increased numbers of leaf lesions and areas of necrosis, production of methylselenocysteine up to 20% of total Se and generation of volatile dimethyl diselenide derived directly from methylselenocysteine. Despite the greatly increased accumulation of total Se, this does not result in increased Se toxicity effects on growth. Overexpression of ATP sulfurylase does not increase Se accumulation from selenate. Lines overexpressing both ATP sulfurylase and selenocysteine methyltransferase do not show a further increase in total Se accumulation or in leaf toxicity symptoms relative to overexpression of selenocysteine methyltransferase alone, but direct a greater proportion of Se into methylselenocysteine [McKenzie 2009]
Subunits in Astragalus bisulcatus: monomer (1 * 38000, SDS-PAGE) [Neuhierl 1996]; x * 36700, calculated from sequence [Neuhierl 1999]
Molecular weight in Astragalus bisulcatus: 38000 Da (gel filtration) [Neuhierl 1996]; 38000 Da (SDS-PAGE and gel filtration on a Superdex 75 column) [Neuhierl 1996]; 36700 Da (calculated from nucleotide sequence) [Neuhierl 1999]; 36700 Da (x * 36700, calculated from sequence) [Neuhierl 1999]
pH optimum in Astragalus bisulcatus: 6 [Neuhierl 1996]
Cloning in Astragalus bisulcatus: overproduction in Arabidopsis thaliana leads to increased Se accumulation and selenite resistance [Ellis 2004]; pUKE vector used for cloning of cDNA sequence coding for the SeCys-methyltransferase from Astragalus bisulcatus in Escherichia coli [Neuhierl 1999]; expressed in Escherichia coli [Sors 2009]; expression in Nicotiana tabacum [McKenzie 2009]; gene SMT1, expression in Solanum lycopersicum, the transgenic plants are provided with selenite or selenate to the roots during fruit development, they accumulate MeSeCys in the fruits [Brummell 2011]; expressed in Indian mustard plants [LeDuc 2006]
Purification in Astragalus bisulcatus: more than 2800fold purification by (NH4)2SO4 precipitation, anion-exchange chromatography and hydrophobic-interaction chromatography [Neuhierl 1996]; by ammonium sulfate precipitation, hydrophobic interaction chromatography and anion exchange chromatography with Q-Sepharose [Neuhierl 1999]
Application in Astragalus bisulcatus: synthesis (the ability to transfer the selenocysteine methyltransferase gene into a higher biomass, rapidly growing, and edible plant can lead to a cost effective method of producing Se-methyl-selenocysteine gamma-glutamylmethylselenocysteine enriched plant material) [Ellis 2004]; agriculture (transgenic expression in Nicotiana tabacum. When plants are watered with 200 microM selenate, overexpression of a selenocysteine methyltransferase transgene causes a 2- to 4fold increase in Se accumulation resulting in increased numbers of leaf lesions and areas of necrosis, production of methylselenocysteine up to 20% of total Se and generation of volatile dimethyl diselenide derived directly from methylselenocysteine. Despite the greatly increased accumulation of total Se, this does not result in increased Se toxicity effects on growth. Overexpression of ATP sulfurylase does not increase Se accumulation from selenate. Lines overexpressing both ATP sulfurylase and selenocysteine methyltransferase do not show a further increase in total Se accumulation or in leaf toxicity symptoms relative to overexpression of selenocysteine methyltransferase alone, but direct a greater proportion of Se into methylselenocysteine) [McKenzie 2009]; synthesis (expression of AbSMT in transgenic tomato enables production of MeSeCys from selenate or selenite and biofortification of a food crop with the anticancer compound MeSeCys is a possibility) [Brummell 2011]
Natural substrates and products in Escherichia coli: S-methyl-L-methionine + L-selenocysteine -> L-methionine + Se-methyl-L-selenocysteine [Neuhierl 1999]; S-methyl-L-methionine + L-selenocysteine -> L-methionine + Se-methyl-L-selenocysteine (S-methylmethionine is the physiological methyl group donor) [Neuhierl 1999]
Substrates and products in Escherichia coli: the enzyme also catalyzes the reaction of EC 2.1.1.10 [Neuhierl 1999]; no activity with trimethylsulfonium and glycine betaine as methyl donor [Neuhierl 1999]; S-adenosyl-L-methionine + 4-thiobutyric acid -> S-adenosyl-L-homocysteine + 4-methylthiobutyric acid (0.014% relative activity compared to activity with L-homocysteine set at 100%) [Neuhierl 1999]; S-adenosyl-L-methionine + D-homocysteine -> ? (16% relative activity compared to activity with L-homocysteine set at 100%) [Neuhierl 1999]; S-adenosyl-L-methionine + DL-homocysteine -> ? (93% relative activity compared to activity with L-homocysteine set at 100%) [Neuhierl 1999]; S-adenosyl-L-methionine + DL-selenohomocysteine -> ? (213% relative activity compared to activity with L-homocysteine set at 100%) [Neuhierl 1999]; S-adenosyl-L-methionine + L-cysteine -> S-adenosyl-L-homocysteine + S-methyl-L-cysteine (less than 0.003% relative activity compared to activity with L-homocysteine set at 100%) [Neuhierl 1999]; S-adenosyl-L-methionine + L-homocysteine -> ? [Neuhierl 1999]; S-adenosyl-L-methionine + L-homoserine -> ? (less than 0.003% relative activity compared to activity with L-homocysteine set at 100%) [Neuhierl 1999]; S-adenosyl-L-methionine + L-selenocysteine -> S-adenosyl-L-homocysteine + Se-methyl-L-selenocysteine [Neuhierl 1999]; S-adenosyl-L-methionine + L-selenocysteine -> S-adenosyl-L-homocysteine + Se-methyl-L-selenocysteine (0.027% relative activity compared to activity with L-homocysteine set at 100%) [Neuhierl 1999]; S-adenosyl-L-methionine + L-selenohomocysteine -> ? [Neuhierl 1999]; S-methyl-L-methionine + L-selenocysteine -> L-methionine + Se-methyl-L-selenocysteine (activity with S-methyl-L-methionine is higher than with S-adenosyl-L-methionine) [Neuhierl 1999]
Inhibitors (-) in Escherichia coli: L-methionine (product inhibition above 0.5 mM) [Neuhierl 1999]; S-adenosyl-L-methionine (product inhibition above 0.25 mM) [Neuhierl 1999]
KM in Escherichia coli: 0.043 mM for DL-selenohomocysteine (pH 6, 30°C, cosubstrate: S-adenosyl-L-methionine) [Neuhierl 1999]; 0.043 mM for DL-selenohomocysteine (app. Km-value with [methyl-14C]S-adenosyl-L-methionine, pH 6.5, 30°C) [Neuhierl 1999]; 0.045 mM for L-homocysteine (app. Km-value with [methyl-14C]S-adenosyl-L-methionine, pH 6.5, 30°C) [Neuhierl 1999]; 0.59 mM for L-selenocysteine (pH 6, 30°C, cosubstrate: S-adenosyl-L-methionine) [Neuhierl 1999]; 0.59 mM for L-selenocysteine (app. Km-valuen with [methyl-14C]S-adenosyl-L-methionine, pH 6.5, 30°C) [Neuhierl 1999]
kcat in Escherichia coli: 0.00017 s-1 for L-selenocysteine (pH 6, 30°C, cosubstrate: S-adenosyl-L-methionine) [Neuhierl 1999]; 0.00017 s-1 for L-selenocysteine (with [methyl-14C]S-adenosyl-L-methionine, pH 6.5, 30°C) [Neuhierl 1999]; 0.38 s-1 for L-homocysteine (with [methyl-14C]S-adenosyl-L-methionine, pH 6.5, 30°C) [Neuhierl 1999]; 0.74 s-1 for DL-selenohomocysteine (pH 6, 30°C, cosubstrate: S-adenosyl-L-methionine) [Neuhierl 1999]; 0.74 s-1 for DL-selenohomocysteine (with [methyl-14C]S-adenosyl-L-methionine, pH 6.5, 30°C) [Neuhierl 1999]
kcat/KM in Escherichia coli: 0.00029 mM-1 s-1 for L-selenocysteine (with [methyl-14C]S-adenosyl-L-methionine, pH 6.5, 30°C) [Neuhierl 1999]; 8.4 mM-1 s-1 for L-homocysteine (with [methyl-14C]S-adenosyl-L-methionine, pH 6.5, 30°C) [Neuhierl 1999]; 17 mM-1 s-1 for DL-selenohomocysteine (with [methyl-14C]S-adenosyl-L-methionine, pH 6.5, 30°C) [Neuhierl 1999]
Function in Escherichia coli: metabolism (detoxification of selenium-containing compounds) [Neuhierl 1999]
Subunits in Escherichia coli: monomer (1 * 35000, SDS-PAGE) [Neuhierl 1999]; monomer (1 * 22500, calculated from sequence) [Neuhierl 1999]
Molecular weight in Escherichia coli: 22500 Da (1 * 22500, calculated from sequence) [Neuhierl 1999]; 33500 Da (calculated from gene sequence) [Neuhierl 1999]; 34000 Da (gel filtration) [Neuhierl 1999]; 35000 Da (SDS-PAGE) [Neuhierl 1999]
Cloning in Escherichia coli: cloned into plasmid pT7-7 and overexpression in Escherichia coli BL21(DE3) cells [Neuhierl 1999]
Purification in Escherichia coli: by ammonium sulfate precipitation, hydrophobic interaction chromatography and anion exchange chromatography with Q-Sepharose [Neuhierl 1999]; recombinant enzyme [Neuhierl 1999]
Natural substrates and products in Brassica oleracea: S-adenosyl-L-methionine + L-selenocysteine -> S-adenosyl-L-homocysteine + Se-methyl-L-selenocysteine (selenate-treated plants synthesize significantly more Se-methyl-L-selenocysteine) [Lyi 2005]
Substrates and products in Brassica oleracea: expression of BoSMT significantly enhances Se tolerance with an increased level of total Se accumulation in Escherichia coli [Lyi 2005]; S-adenosyl-L-methionine + DL-cysteine -> ? [Lyi 2005]; S-adenosyl-L-methionine + DL-homocysteine -> ? [Lyi 2005]; S-adenosyl-L-methionine + DL-selenocysteine -> ? (highest preference as methyl acceptor) [Lyi 2005]; S-adenosyl-L-methionine + L-cysteine -> S-adenosyl-L-homocysteine + S-methyl-L-cysteine [Lyi 2005]
Specific activity in Brassica oleracea: 0.001 µmol/min/mg (with 10 mM DL-homocysteine as methyl acceptor and [methyl-14C]adenosylmethionine as the methyl donor, pH 7.0 and 25°C) [Lyi 2005]; 0.0011 µmol/min/mg (with 10 mM L-cysteine as methyl acceptor and [methyl-14C]adenosylmethionine as the methyl donor, pH 7.0 and 25°C) [Lyi 2005]; 0.0018 µmol/min/mg (with 10 mM DL-cysteine as methyl acceptor and [methyl-14C]adenosylmethionine as the methyl donor, pH 7.0 and 25°C) [Lyi 2005]; 0.0024 µmol/min/mg (with 0.5 mM L-selenocysteine as methyl acceptor and [methyl-14C]adenosylmethionine as the methyl donor, pH 7.0 and 25°C) [Lyi 2005]; 0.0051 µmol/min/mg (with 0.5 mM DL-selenocysteine as methyl acceptor and [methyl-14C]adenosylmethionine as the methyl donor, pH 7.0 and 25°C) [Lyi 2005]
Function in Brassica oleracea: metabolism (SMT is the key enzyme for Se-methylselenocysteine synthesis) [Lyi 2005]; physiological function (expression of BoSMT significantly enhances Se tolerance, high levels of Se accumulate in Broccoli plants exposed to selenate, but addition of high levels of 1 or 10 mM sulfate shows a strong inhibitory effect on Se accumulation) [Lyi 2005]; malfunction (overexpression of SMT decreases the negative effect of selenium on sulforaphane synthesis, while knockdown of SMT by RNAi enhances the negative effect) [Huang 2015]; physiological function (selenocysteine methyltransferase plays a critical role in the Se/S metabolism system. The enzyme plays a key role in sulforaphane synthesis in a selenium-rich environment) [Huang 2015]
Expression in Brassica oleracea: down-regulated (concentrations higher than 40 microM show a negative effect on BoSMT mRNA accumulation. At very high selenate concentrations e.g. 100 microM, the expression of BoSMT mRNA substantially reduced) [Lyi 2005]; down-regulated (high sulfate levels in growth medium significantly reduce accumulation of BoSMT transcripts in plants) [Lyi 2005]; up-regulated (treating Brassica oleracea plants with selenate results in a rapid accumulation of BoSMT mRNA and reaches a maximum expression at selenate levels between 20 and 40 microM. This is in contrast to 40 microM selenite, which causes only a slight accumulation of the transcript) [Lyi 2005]
Source tissue in Brassica oleracea: floret [Lyi 2005]; leaf [Lyi 2005]
Variants in Brassica oleracea: overexpression of SMT decreases the negative effect of selenium on sulforaphane synthesis, while knockdown of SMT by RNAi enhances the negative effect [Huang 2015]
Molecular weight in Brassica oleracea: 37900 Da (calculated from protein sequence) [Lyi 2005]
pH optimum in Brassica oleracea: 7 [Lyi 2005]
Cloning in Brassica oleracea: BoSMT overexpression in Escherichia coli strain MTD123 [Lyi 2005]; generation of enzyme overexpressing lines [Huang 2015]
Natural substrates and products in Brassica juncea: S-methyl-L-methionine + L-homocysteine -> L-methionine + S-methyl-L-homocysteine [Chen 2019]; S-methyl-L-methionine + L-selenocysteine -> L-methionine + Se-methyl-L-selenocysteine [Chen 2019]
Metals and ions in Brassica juncea: Zn2+ (the presence of the conserved amino acids in BjSMT at positions Cys248, Cys315, and Cys316 suggests that BjSMT may also coordinate the binding of Zn2+) [Chen 2019]
Function in Brassica juncea: malfunction (overexpression of BjSMT in tobacco substantially enhances tolerance to selenite stress manifested as significantly higher fresh weight, plant height, and chlorophyll content than control plants. The BjSMT-transformed tobacco plants accumulate a high level of Se upon selenite stress, and the plants also have significantly increased MeSeCys production potential in their leaves. The enzyme is highly induced by selenite and especially selenate. BjSMT overexpressing plants maintain a higher level of GSH-Px activity and chlorophyll content under severe selenite treatment) [Chen 2019]; the post-secondary structure assembled by conserved Cys207, Cys272, and Cys273 residues is believed to form such a geometrical catalytic pocket which will position the sulfur group of L-homocysteine in close proximity to Thr147, responsible for methyl group transfer by donating a hydrogen bond [Chen 2019]; physiological function (plants can easily absorb and assimilate Se in the form of selenate and selenite through sulfur transport proteins and metabolic pathways and remove it by converting it into volatilized methylated forms. The Se substitution of S in proteins can destroy the molecular function of these proteins, so an increased level of Se is toxic to most organisms. In plants,selenates are reduced and assimilated to organic Se which can be converted to methylselenocysteine (MeSeCys) in addition to selenocysteine (SeCys), selenomethionine (SeMet), and dimethylselenide (DMSe). Selenocysteine methyltransferase (SMT) is the key enzyme responsible for Se-methylselenocysteine (MeSeCys) formation. Brassica juncea is a selenium accumulator. BjSMT also possesses a conserved Thr187 which is involved in transferring a methyl group to L-homocysteine (HoCys) by donating a hydrogen bond, suggesting that BjSMT can methylate both HoCys and SeCys substrates) [Chen 2019]
Expression in Brassica juncea: up-regulated (BjSMT responds to selenite [Se(IV)] and selenate [Se(VI)] stress in Brassica juncea. BjSMT expression is nearly undetectable in the Brassica juncea plant without Se exposure, but in the plant leaves it can be rapidly and significantly upregulated upon a low level of selenite stress, and enormously upregulated upon selenate treatment) [Chen 2019]
Source tissue in Brassica juncea: leaf [Chen 2019]; semiquantitative RT-PCR expression analysis of BjSMT transcript accumulation in leaves and roots of Indian mustard plants supplied with 0.04 mM Na2SeO4, 0.04 mM Na2SeO3, and 0.001 mM MgSO4 in the medium, overview [Chen 2019]; root [Chen 2019]; seedling [Chen 2019]
Variants in Brassica juncea: overexpression of BjSMT in tobacco substantially enhances tolerance to selenite stress manifested as significantly higher fresh weight, plant height, and chlorophyll content than control plants. Transgenic plants exhibited low glutathione peroxidase activity in response to a lower dose of selenite stress (with a higher dose of selenite stress resulting in a high activity response) compared with the controls. The BjSMT-transformed tobacco plants accumulate a high level of Se upon selenite stress, and the plants also have significantly increased MeSeCys production potential in their leaves [Chen 2019]
Cloning in Brassica juncea: gene SMT, DNA and amino acid sequence determination and analysis, sequence comparisons and phylogenetic analysis and tree, recombinant expression of GFP-tagged enzyme under control of 35S promoter in Nicotiana tabacum, quantitative real-time PCR enzyme expression analysis [Chen 2019]
Application in Brassica juncea: agriculture (Brassica juncea SMT demonstrates its potential applications in crop MeSeCys biofortification and phytoremediation of Se pollution) [Chen 2019]
Natural substrates and products in Astragalus chrysochlorus: S-methyl-L-methionine + L-selenocysteine -> L-methionine + Se-methyl-L-selenocysteine [Ari 2010, Cakir 2013]
Function in Astragalus chrysochlorus: metabolism an increase of SMT gene expression leads to a rise in APX and POX, but a suppression of CAT and GR enzymes activities in Astragalus chrysochlorus. Selenium might be involved in the antioxidant metabolism in Astragalus chrysochlorus Astragalus chrysochlorus [Cakir 2016]; physiological function selenocysteine methyltransferase (SMT) is responsible for forming methylselenocysteine (MeSeCys) [Cakir 2016]
Expression in Astragalus chrysochlorus: Astragalus chrysochlorus selenocysteine methyltransferase gene expression and antioxidant enzyme activities in Astragalus chrysochlorus are selenium-induced. Transcript level of callus tissues grown at 0.0052 mM and 0.0264 mM Se-enriched media is lower than that of the control callus. In contrast, a high level of Se (0.132 mM) in the medium causes an approximately 4.26times higher level of SMT transcript in callus than the control (up-regulated) [Cakir 2016]
Source tissue in Astragalus chrysochlorus: shoot [Ari 2010]; callus quantitative real-time PCR enzyme expression analysis in calli from cultures grown in different media. Transcript level of callus tissues grown at 0.0052 mM and 0.0264 mM Se-enriched media is lower than that of the control callus. In contrast, a high level of Se (0.132 mM) in the medium causes an approximately 4.26times higher level of SMT transcript in callus than the control [Cakir 2016]
Subunits in Astragalus chrysochlorus: x * 40000, SDS-PAGE [Cakir 2013]; x * 36940, calculated from amino acid sequence [Cakir 2013]
Molecular weight in Astragalus chrysochlorus: 36940 Da (x * 36940, calculated from amino acid sequence) [Cakir 2013]; 40000 Da (x * 40000, SDS-PAGE) [Cakir 2013]
Cloning in Astragalus chrysochlorus: expressed in Escherichia coli Top10 cells [Ari 2010]; expressed in Escherichia coli BL21Star (DE3) cells [Cakir 2013]; gene SMT, quantitative real-time PCR enzyme expression analysis [Cakir 2016]

Enzyme: EC 2.1.1.280: selenocysteine Se-methyltransferase.
Class: Transferases > Transferring one-carbon groups > Methyltransferases
Synonyms: BoSMT, Hcy methyltransferase, SEcMT, SeCys-methyltransferase, SeCys-MT, selenocysteine methyltransferase, SMT, smtA, YagD, YagD protein
MetaCyc pathways: L-methionine salvage from L-homocysteine; S-methyl-L-methionine cycle; seleno-amino acid detoxification and volatilization III
BRENDA pathways: methionine metabolism; selenocysteine biosynthesis
KEGG pathways: Biosynthesis of secondary metabolites; Cysteine and methionine metabolism; Selenocompound metabolism
Protein in Astragalus bisulcatus: studied in [Ellis 2004, LeDuc 2006]; SMTA (P56707) [Neuhierl 1996, Neuhierl 1999, Sors 2009, McKenzie 2009]; a selenium hyperaccumulator plant, gene SMT1 [Brummell 2011]
Names used in Astragalus bisulcatus: selenocysteine methyltransferase [Ellis 2004, Neuhierl 1996, Neuhierl 1999, Sors 2009, LeDuc 2006]; SMT [Ellis 2004, Sors 2009, Brummell 2011, LeDuc 2006]; SEcMT [Neuhierl 1996]; SeCys-methyltransferase [Neuhierl 1999]; SeCys-MT [Neuhierl 1999]; smtA [Neuhierl 1999]
Protein in Escherichia coli: mmuM (Q47690) [Neuhierl 1999]
Names used in Escherichia coli: Hcy methyltransferase [Neuhierl 1999]; YagD [Neuhierl 1999]; YagD protein [Neuhierl 1999]
Protein in Brassica oleracea: SMT (Q4VNK0) (var. italica) [Lyi 2005]; var. italica [Huang 2015]
Names used in Brassica oleracea: BoSMT [Lyi 2005]; SMT [Lyi 2005, Huang 2015]; selenocysteine methyltransferase [Huang 2015]
Protein in Brassica juncea: studied in [Chen 2019]
Names used in Brassica juncea: BjSMT [Chen 2019]; selenocysteine methyltransferase [Chen 2019]; SMT [Chen 2019]
Protein in Astragalus chrysochlorus: SMTA (F8QPI4) [Ari 2010, Cakir 2013]; studied in [Cakir 2016]
Names used in Astragalus chrysochlorus: selenocysteine methyltransferase [Ari 2010, Cakir 2013, Cakir 2016]; SMT [Ari 2010, Cakir 2013]

References:
[Ellis 2004] Ellis, D.R.; Sors, T.G.; Brunk, D.G.; Albrecht, C.; Orser, C.; Lahner, B.; Wood, K.V.; Harris, H.H.; Pickering, I.J.; Salt, D.E. Production of Se-methylselenocysteine in transgenic plants expressing selenocysteine methyltransferase (2004), BMC Plant Biol., 4, 1.
[Neuhierl 1996] Neuhierl, B.; Böck, A. On the mechanism of selenium tolerance in selenium-accumulating plants. Purification and characterization of a specific selenocysteine methyltransferase from cultured cells of Astragalus bisculatus (1996), Eur. J. Biochem., 239, 235-238.
[Neuhierl 1999] Neuhierl, B.; Thanbichler, M.; Lottspeich, F.; Böck, A. A family of S-methylmethionine-dependent thiol/selenol methyltransferases. Role in selenium tolerance and evolutionary relation (1999), J. Biol. Chem., 274, 5407-5414.
[Sors 2009] Sors, T.G.; Martin, C.P.; Salt, D.E. Characterization of selenocysteine methyltransferases from Astragalus species with contrasting selenium accumulation capacity (2009), Plant J., 59, 110-122.
[McKenzie 2009] McKenzie, M.; Hunter, D.; Pathirana, R.; Watson, L.; Joyce, N.; Matich, A.; Rowan, D.; Brummell, D. Accumulation of an organic anticancer selenium compound in a transgenic Solanaceous species shows wider applicability of the selenocysteine methyltransferase transgene from selenium hyperaccumulators (2009), Transgenic Res., 18, 407-424.
[Brummell 2011] Brummell, D.A.; Watson, L.M.; Pathirana, R.; Joyce, N.I.; West, P.J.; Hunter, D.A.; McKenzie, M.J. Biofortification of tomato (Solanum lycopersicum) fruit with the anticancer compound methylselenocysteine using a selenocysteine methyltransferase from a selenium hyperaccumulator (2011), J. Agric. Food Chem., 59, 10987-10994.
[Lyi 2005] Lyi, S.M.; Heller, L.I.; Rutzke, M.; Welch, R.M.; Kochian, L.V.; Li, L. Molecular and biochemical characterization of the selenocysteine Se-methyltransferase gene and Se-methylselenocysteine synthesis in broccoli (2005), Plant Physiol., 138, 409-420.
[Ari 2010] Ari, S.; Cakir, O.; Turgut-Kara, N. Selenium tolerance in Astragalus chrysochlorus: Identification of a cDNA fragment encoding a putative Selenocysteine methyltransferase (2010), Acta Physiol. Plant., 32, 1085-1092.
[LeDuc 2006] LeDuc, D.L.; AbdelSamie, M.; Montes-Bayon, M.; Wu, C.P.; Reisinger, S.J.; Terry, N. Overexpressing both ATP sulfurylase and selenocysteine methyltransferase enhances selenium phytoremediation traits in Indian mustard (2006), Environ. Pollut., 144, 70-76.
[Cakir 2013] Cakir, A.; Ari, A. Cloning and molecular characterization of selenocysteine methyltransferase (AchSMT) cDNA from Astragalus chrysochlorus (2013), Plant OMICS, 6, 100-106.
[Huang 2015] Huang, K.; Lin, J.; Wu, Q.; Yan, J.; Liu, M.; Zhang, S.; Xiao, W. Changes in sulforaphane and selenocysteine methyltransferase transcript levels in broccoli treated with sodium selenite (2015), Plant Mol. Biol. Rep., 34, 807-814.
[Cakir 2016] Cakir, Ö.; Turgut-Kara, N.; Ari, S. Selenium induced selenocysteine methyltransferase gene expression and antioxidant enzyme activities in Astragalus chrysochlorus (2016), Acta Bot. Croat., 75, 11-16 .
[Chen 2019] Chen, M.; Zeng, L.; Luo, X.; Mehboob, M.Z.; Ao, T.; Lang, M. Identification and functional characterization of a novel selenocysteine methyltransferase from Brassica juncea L. (2019), J. Exp. Bot., 70, 6401-6416 .